Reaction: H2O + 3'-D-Valyl-gemcitabine <-> D-Valine + Gemcitabine (SABIO-RK)
MetaNetX Reaction: MNXR131320

Sus scrofa: carboxylesterase (EC 3.1.1.1), Q29550. Source: Nucleoside ester prodrug substrate specificity of liver carboxylesterase (PMID 16223870).
  - 3'-D-Valyl-gemcitabine + H2O => D-Valine + Gemcitabine; tissue liver; pH 7.4, 37 °C; concentration(unknown compound) 0.00275 mg/ml, kcat/Km(3'-D-Valyl-gemcitabine) 78.33 M^-1 s^-1, Km(3'-D-Valyl-gemcitabine) 0.00143 ± 0.00013 M, concentration(3'-D-Valyl-gemcitabine) 7.8e-05 to 0.005 M, Vmax 5.333e-06 ± 1.667e-07 mol s^-1 g^-1, kcat 0.1117 ± 0.003333 s^-1